Protein: MIS18A (MIS18 kinetochore protein A)
Species: Homo sapiens
Database: PhosphoSitePlus regulatory sites
Protein type: Cell cycle regulation
UniProt: Q9NYP9

Modified sites with a known effect (1):
- S36 phosphorylation: SLLGKRLsEDSSRHQ | process: cell cycle regulation | note: necessary for faithful mitotic division;  enhances PLK1 kinetochore recruitment | PMID 29416714
